Organism: Homo sapiens

Regulation collected from pathway and interaction resources:
- NR1I2 (Nuclear receptor subfamily 1 group I member 2) induces transcription of [this gene product] [HTRI, HTRIdb, DoRothEA confidence D; PMID 19129222]

Intercellular roles and location: intracellular

Target: ARID3C
Identifier: A6NKF2
Protein name: AT-rich interactive domain-containing protein 3C